Trans-cinnamate biosynthesis in Stylosanthes humilis (Townsville stylo) (Astyposanthes humilis)

Class: Phenylpropanoid metabolism

Sub-pathway: trans-cinnamate from L-phenylalanine
Step 1 of 1: Phenylalanine ammonia-lyase, gene PAL17.1, UniProt P45732, EC 4.3.1.24
  L-phenylalanine = (E)-cinnamate + NH4(+) [RHEA:21384]
  Location: Cytoplasm
  Function: This is a key enzyme of plant metabolism catalyzing the first reaction in the biosynthesis from L-phenylalanine of a wide variety of natural products based on the phenylpropane skeleton.
  Evidence for the pathway: curator inference
